EC 3.4.21.105: rhomboid protease (BRENDA) (part 4 of 6)
Reaction: cleaves type-1 transmembrane domains using a catalytic dyad composed of serine and histidine that are contributed by different transmembrane domains

Localisation:
- EhROM1 changes localization to vesicles during phagocytosis and to the posterior cap structure during surface receptor shedding for immune evasion, in both cases colocalizing with lectins; Entamoeba histolytica [Baxt 2008]
- release of merozoites from infected erythrocytes triggers the movement of ROM1 to the merozoite surface, overview; Plasmodium falciparum [Singh 2007]
- apical part of cell (in blood stage merozoites, PbROM1 localizes to the apical end where proteins involved in invasion are also present); Plasmodium berghei [Srinivasan 2009]
- cell surface (PbROM1 localizes to the surface of sporozoites after salivary gland invasion); Plasmodium berghei [Srinivasan 2009]
- cell surface (TgROM4 is localized to the cell surface); Toxoplasma gondii [Brossier 2005]
- cell surface (TgROM5 is localized to the cell surface, primarily at the posterior of the parasite); Toxoplasma gondii [Brossier 2005]
- chloroplast (chloroplast envelope); Arabidopsis thaliana [Thompson 2012]
- chloroplast (isoform RBL9); Arabidopsis thaliana [Knopf 2012]
- cytoplasmic membrane (membrane-embedded, traverses the membrane six times); Escherichia coli [Maegawa 2005]
- endoplasmic reticulum; Homo sapiens [Fleig 2012]
- endoplasmic reticulum membrane; Drosophila melanogaster [Tsruya 2007]
- endosome (membranes of the late endosome compartment); Drosophila melanogaster [Tsruya 2007]
- Golgi apparatus; Arabidopsis thaliana, Toxoplasma gondii [Urban 2006, Sheiner 2008]
- Golgi apparatus (ROM1); Toxoplasma gondii [Brossier 2008]
- Golgi apparatus (isoforms RBL1 and RBL2); Arabidopsis thaliana [Knopf 2012]
- Golgi membrane (intramembrane enzyme); Arabidopsis thaliana [Urban 2006]
- inner membrane; Drosophila melanogaster, Mus musculus, Homo sapiens, Schizosaccharomyces pombe, Providencia stuartii, Danio rerio, Escherichia coli [Hill 2010]
- inner membrane (protease is inserted in the inner mitochondrial membrane); Saccharomyces cerevisiae [Hill 2010]
- integral to membrane (EhROM1 is an active intramembrane serine protease); Entamoeba histolytica [Baxt 2008]
- membrane; Pisum sativum, Arabidopsis thaliana, Ricinus communis, Plasmodium falciparum, Providencia stuartii, Drosophila melanogaster, Escherichia coli, Homo sapiens [Karakasis 2007, Baker 2006, Stevenson 2007, Ha 2009, BRENDA reference 755544]
- membrane (Rhomboid is an intramembrane protein); Drosophila melanogaster [Tsruya 2007]
- membrane (Toxoplasma gondii contains six rhomboids that are expressed in different life cycle stages and localized to different cellular compartments, ROM1 is not released onto the parasite surface during cell invasion, subcellular localization of HA9-tagged ROM1 in intracellular parasites, overview); Toxoplasma gondii [Brossier 2008]
- membrane (integral membrane protein with six transmembrane segments, membrane topology of a rhomboid protease and its substrate, overview); Escherichia coli [Wang 2006]
- membrane (intramembrane enzyme); Drosophila sp. (in: flies), Homo sapiens [Urban 2001]
- membrane (intramembrane enzyme with 6 transmembrane segments); Drosophila melanogaster, Escherichia coli, Haemophilus influenzae [Lemberg 2007b]
- membrane (intramembrane enzyme with seven transmembrane segments, the enzyme contains a serine proteaselike catalytic apparatus embedded within the membrane bilayer, buried in a hydrophilic cavity formed by a protein ring); Drosophila melanogaster [Urban 2006]
- membrane (rhomboid protease is an intramembrane protease); Arabidopsis thaliana [Knopf 2012]
- membrane (the enzyme contains 6 transmembrane helices and an N-terminal cytoplasmic part); Escherichia coli [Ben-Shem 2007]
- membrane (the enzyme is an intramembrane serine protease, intramembrane rhomboid topology, modeling, overview); Drosophila melanogaster, Mus musculus, Homo sapiens, Saccharomyces cerevisiae, Plasmodium falciparum, Toxoplasma gondii, Escherichia coli, Providencia stuartii, Pseudomonas aeruginosa, Bacillus subtilis [Lemberg 2007a]
- membrane (the internal and hydrophilic active site of the intramembrane protease is positioned in the lipid bilayer to facilitate peptide bond hydrolysis in the membrane); Escherichia coli [Wang 2007]
- membrane (the intramembrane enzyme contains six transmembrane helices); Escherichia coli [Wu 2006]
- membrane (the intramembrane enzyme possesses a intramembraneously located active site, which is accessible to water and hydrolyses an extramembrane peptide bond of substrates); Escherichia coli [Maegawa 2007]
- membrane (the intramembrane enzyme possesses an N-terminal cytosolic domain, solution structure and dynamics, membrane protein topology, overview); Pseudomonas aeruginosa [Del Rio 2007]
- membrane intramembrane enzyme, contains a ring of transmembrane segments; Escherichia coli [Baker 2007]
- microneme (N-terminal domain is responsible for subcellular localisation of TgROM1, in particular the sequence FPHF is essential (amino acids 54-57)); Toxoplasma gondii [Sheiner 2008]
- microneme (ROM1); Toxoplasma gondii [Brossier 2008]
- mitochondrial inner membrane; Saccharomyces cerevisiae [McQuibban 2003]
- mitochondrion; Saccharomyces cerevisiae, Drosophila melanogaster, Mus musculus, Schizosaccharomyces pombe, Homo sapiens [Herlan 2003, Michaelis 2005, Ha 2009, Hill 2010, Sekine 2012]
- mitochondrion (Rbd1 and Ygr101w); Saccharomyces cerevisiae [Urban 2006]
- mitochondrion (inner membrane); Saccharomyces cerevisiae [McQuibban 2003]
- mitochondrion (intramembrane enzyme); Homo sapiens, Psammomys obesus [Walder 2005]
- mitochondrion (isoform PARL); Arabidopsis thaliana [Knopf 2012]
- mitochondrion (protease is localised only in the inner mitochondrial membrane, with the N-terminus exposed to the matrix and the C-terminus to the IMS); Homo sapiens [Hill 2010]
- mononeme (merozoite apical pole and the posterior pole, a single thread-like organelle in merozoites, immunohistochemic detection, overview); Plasmodium falciparum [Singh 2007]
- plasma membrane; Toxoplasma gondii, Homo sapiens [Sheiner 2008, Adrain 2011, Greenblatt 2011]
- plasma membrane (analyzed using indirect immunofluorescence assays); Toxoplasma gondii [Sheiner 2008]
- plasma membrane (isoform RBL4); Arabidopsis thaliana [Knopf 2012]
- plastid (isoforms RBL8 and RBL9); Arabidopsis thaliana [Knopf 2012]
- plastid (localized in the envelope of chlorophyll-free plastids); Arabidopsis thaliana [Thompson 2012]

Source tissue:
- RHBDL2 expression is low or absent in HEK-293T, SW-480, HCT-116, MB-453 and COS-7 cells; Homo sapiens [Adrain 2011]
- Toxoplasma gondii contains six rhomboids that are expressed in different life cycle stages and localized to different cellular compartments; Toxoplasma gondii [Brossier 2008]
- the two rhomboid proteases ROM1 and ROM4 are implicated in all invasive stages of malaria, expression analysis of ROMS in heterologous COS1 cells, four ROMs are expressed in the merozoite stage of the lifecycle, while ROM3 is highly expressed in gametocytes and ROM9 is expressed very weakly, overview; Plasmodium falciparum [Baker 2006]
- BEAS-2B cell; Homo sapiens [Adrain 2011]
- blood; Homo sapiens [Hatunic 2009]
- embryo; Drosophila melanogaster [Yu 2010]
- eye (Rhomboid-3); Drosophila melanogaster [Urban 2006]
- HaCaT cell; Homo sapiens [Cheng 2011]
- heart; Drosophila melanogaster [Yu 2010]
- HEK-293A cell; Homo sapiens [Sekine 2012]
- HEK-293T cell; Homo sapiens [Fleig 2012, BRENDA reference 755544]
- HeLa cell; Homo sapiens [Adrain 2011]
- keratinocyte; Homo sapiens [Cheng 2011]
- merozoite (ROM1 is localized to a single, thread-like structure on one side of the merozoites that appears to be in close proximity to the subpellicular microtubules, ROM1 is not associated with micronemes, rhoptries, or dense granules, the three identified secretory organelles of invasion, immunohistochemic detection, overview); Plasmodium falciparum [Singh 2007]
- oocyte (TgROM2); Toxoplasma gondii [Brossier 2005]
- oocyte (TgROM3); Toxoplasma gondii [Brossier 2005]
- PNT-1A cell; Homo sapiens [Adrain 2011]
- pupa; Drosophila melanogaster [Yu 2010]
- schizont; Plasmodium falciparum, Plasmodium berghei [Singh 2007, Ejigiri 2012]
- skeletal muscle (expression is reduced in diabetic Psammomys obesus, and restored after exercise training to successfully treat the diabetes); Psammomys obesus [Walder 2005]
- skeletal muscle (vastus lateralis. Expression of rhomboid protease PSARL is associated with mitochondrial oxidative capacity and insulin sensitivity); Homo sapiens [Walder 2005]
- sporozoite; Plasmodium berghei [Ejigiri 2012]
- T-47D cell; Homo sapiens [Adrain 2011]
- tachyzoite (TgROM1); Toxoplasma gondii [Brossier 2005]
- tachyzoite (TgROM4 is localized to the cell surface); Toxoplasma gondii [Brossier 2005]
- tachyzoite (TgROM5 is localized to the cell surface, primarily at the posterior of the parasite); Toxoplasma gondii [Brossier 2005]
- U-1752 cell; Homo sapiens [Adrain 2011]
- whole body; Toxoplasma gondii [Sheiner 2008]

Post-translational modification:
- proteolytic modification (AarA undergoes N-terminal processing); Providencia stuartii [Wolf 2015a]
- proteolytic modification (N-terminal domain of Parl undergoes two consecutive processing events, termed alpha- and beta-cleavage. The proximal alpha-cleavage (Gly52/Phe53) is constitutive and linked to the import of the full length Parl protein in the mitochondria. The distal beta-cleavage (Ser77/Ala78) is not constitutive and is subjected to a very complex mechanism of regulation, producing PACT, for Parl C-terminal fragment (spanning amino acid 78-379 of Parl)); Homo sapiens [Hill 2010]
- proteolytic modification (RHBDL2 is produced as a proenzyme. Processing is required for activity. A highly conserved Arg residue on loop 1 of RHBDL2 plays a critical role. RHBDL2 is processed by a sulfonamide-sensitive protease); Homo sapiens [Lei 2009]
- proteolytic modification (protein undergoes N-terminal processing); Vibrio cholerae [Wolf 2015a]

Variants:
- activity is abolished with a catalytic serine to alanine mutant; Entamoeba histolytica [Baxt 2008]
- by analyzing chimeric proteins it is shown that the N-terminal domain of TgROM2 is sufficient to confer Golgi localisation to related ROM proteins that are normally localised to the plasma membrane or to micronemes. F36 and F37 are crucial in this targeting process; Toxoplasma gondii [Sheiner 2008]
- construction of ROM1-knockout mutant, ROM1-deficient parasites are outcompeted by wild-type Toxoplasma gondii, the ROM1-deficient parasites show only modest decrease in invasion but replicate more slowly than wild-type cells, overview; Toxoplasma gondii [Brossier 2008]
- construction of aarA knockout mutants, AarA mutants are defective in Tat function and rescued by tatA in multicopy, TatA protein missing the first 7 amino acids restores the aarA-dependent phenotypes, the Tat system is responsible for the various phenotypes exhibited by an aarA mutant, e.g. in extracellular signal production, overview; Providencia stuartii [Stevenson 2007]
- enzyme knockout strains show no phenotype; Bacillus subtilis, Escherichia coli [Urban 2006]
- expression of Tic40 in enzyme-deficient yeast cells using the Escherichia coli shuttle vector YEplac195, comparison with the two yeast mitochondrial rhomboid protease substrates, Ccp1 and Mgm1, analysis of effects on the enzyme activity, overview; Pisum sativum, Arabidopsis thaliana, Ricinus communis [Karakasis 2007]
- expression of the isolated membrane domain. Catalytic parameters for the domain are not significantly different in comparison to the full-length protein. Similar to wild-type, membrane domain formsdimers; Escherichia coli [Lazareno-Saez 2013]
- pcp1-deleted cells has a slow growth phenotype and contain unprocessed Mgm1; Saccharomyces cerevisiae [Urban 2006]
- A253I (the mutant exhibits 16% of wild type activity towards the wild type TatA protein but shows 87% of wild type activity on TatA mutant A8G); Escherichia coli [Vinothkumar 2010]
- A253L (the mutant exhibits no activity of wild type activity towards the wild type TatA protein but shows 23% of wild type activity on TatA mutant A8G); Escherichia coli [Vinothkumar 2010]
- A253T (the mutant exhibits 37% of wild type activity towards the wild type TatA protein but shows 63% of wild type activity on TatA mutant A8G); Escherichia coli [Vinothkumar 2010]
- A253V (the mutant exhibits 63% of wild type activity towards the wild type TatA protein but shows 144% of wild type activity on TatA mutant); Escherichia coli [Vinothkumar 2010]
- A78E (mutant shows rhomboid activity but does not undergo proteolytic modification (beta-cleavage)); Mus musculus [Hill 2010]
- D18A (mutation in residue conserved among 32 sequenced prokaryotic rhomboids. No significant change in activity is observed); Escherichia coli [Lazareno-Saez 2013]
- D243A site-directed mutagenesis, the mutant shows similar activity as the wild-type enzyme; Escherichia coli [Baker 2007]
- D256A/R257A (Golgi localisation is not affected in the mutant protein); Toxoplasma gondii [Sheiner 2008]
- DELTA75-79 (mutant Parl, where beta-cleavage is abolished by removing (DELTA75KRSAL79) or mutating the beta-cleavage site (L79E) do not induce fragmentation, indicating that the processing is a gain of function); Mus musculus [Hill 2010]
- E42A (mutation in residue conserved among 32 sequenced prokaryotic rhomboids. No significant change in activity is observed); Escherichia coli [Lazareno-Saez 2013]
- engineered mutants in the L1 loop and active-site region of the GlpG rhomboid protease suggest an important structural, rather than dynamic, gating function for the L1 loop, conversely, three classes of mutations that promote transmembrane helix 5 displacement away from the protease core dramatically enhance enzyme activity 4 to 10fold; Escherichia coli [Baker 2007]
- F133Y/F135Y site-directed mutagenesis, almost inactive mutant; Escherichia coli [Baker 2007]
- F137A the mutant shows 14% of the wild type activity; Haemophilus influenzae [Brooks 2011]
- F139S site-directed mutagenesis, the mutant shows reduced activity compared to the wild-type enzyme; Escherichia coli [Baker 2007]
- F144A the mutation results in a 42% decrease in activity compared with the wild type enzyme; Haemophilus influenzae [Brooks 2011]
- F153A/W236A site-directed mutagenesis, the enzyme shows 10fold increased activity compared to the wild-type enzyme; Escherichia coli [Baker 2007]
- F160A the mutant decreases peptidase activity by 54% compared to wild type enzyme; Haemophilus influenzae [Brooks 2011]
- F245A site-directed mutagenesis, the enzyme shows increased activity compared to the wild-type enzyme; Escherichia coli [Baker 2007]
- F36A/F37A (mutant is still targeted efficiently to the Golgi compartment, indicating that in TgROM2 there are two crucial signal elements responsible for Golgi targeting); Toxoplasma gondii [Sheiner 2008]
- F36A/F37A/D256A/R257A (Golgi localisation is not affected in the mutant protein); Toxoplasma gondii [Sheiner 2008]
- F54A/P55S/H56A/F57A (micronemes localisation is abolished); Toxoplasma gondii [Sheiner 2008]
- F68A the substitution has no effect on activity (98% activity compared to the wild type enzyme); Haemophilus influenzae [Brooks 2011]
- F76A the mutation results in a 95% decrease in activity compared with the wild type enzyme; Haemophilus influenzae [Brooks 2011]
- F84A the mutant shows 5% of the wild type activity; Haemophilus influenzae [Brooks 2011]
- G199A site-directed mutagenesis, inactive mutant; Escherichia coli [Baker 2007]
- G257A site-directed mutagenesis, inactive mutant; Escherichia coli [Baker 2007]
- H141F (decrease in transition temperature by 6 degrees. Mutant retains almost no activity); Escherichia coli [Zhou 2012]
- H141T (decrease in transition temperature by 11-12 degrees. Mutant retains some activity); Escherichia coli [Zhou 2012]
- H141V (decrease in transition temperature by 11-12 degrees. Mutant retains some activity); Escherichia coli [Zhou 2012]
- H145A site-directed mutagenesis, the mutant shows reduced activity compared to the wild-type enzyme; Escherichia coli [Baker 2007]
- H150A (the mutation leads to a complete loss of activity); Escherichia coli [Vinothkumar 2010]
- H2541X (using mutagenesis it is shown that His254 is catalytically essential); Plasmodium falciparum, Toxoplasma gondii, Escherichia coli [Ha 2009]
- H254A (complete loss of activity); Escherichia coli [Gaffney 2019]
- H254A site-directed mutagenesis, inactive mutant; Escherichia coli [Baker 2007]
- H313A (mutation of the catalytic residue leads to a complete loss activity); Saccharomyces cerevisiae [Hill 2010]
- L136A the mutant shows 22% of the wild type activity; Haemophilus influenzae [Brooks 2011]
- L143S site-directed mutagenesis, the mutant shows reduced activity compared to the wild-type enzyme; Escherichia coli [Baker 2007]
- L229V/F232V/W236V (mutation of the TM5 helix leads to a significant enhanced activity. The structures of the TM segments does not change significantly in the triple-Val mutant, but, due to the smaller size of the Val relative to the wild-type residues (Trp, Phe, and Leu), the accessibility of the catalytic Ser from the lateral side increased. This change alone helps explain the enhanced activity of the triple-Val mutant); Escherichia coli [Bondar 2009]
- L229V/F232V/W236V site-directed mutagenesis, the enzyme shows 4fold increased activity compared to the wild-type enzyme; Escherichia coli [Baker 2007]
- L244A site-directed mutagenesis, the mutant shows similar activity as the wild-type enzyme; Escherichia coli [Baker 2007]
- L262V (genetic variation is associated with insulin-resistance in an age-dependent manner); Homo sapiens [Walder 2005]
- L262V (in 1031 human subjects a conserved amino acid substitution (L262V) in Parl is associated with increased plasma insulin concentration, a key risk factor for diabetes); Homo sapiens [Hill 2010]
- L262V (in an Irish case-control population it is shown that the Leu262Val polymorphism of presenilin associated rhomboid like protein (PARL) is associated with earlier onset of type 2 diabetes and increased urinary microalbumin creatinine ratio); Homo sapiens [Hatunic 2009]
- L79E (mutant shows rhomboid activity but does not undergo proteolytic modification (beta-cleavage)); Mus musculus [Hill 2010]
- M164A the mutant decreases peptidase activity by 40% compared to wild type enzyme; Haemophilus influenzae [Brooks 2011]
- M247A site-directed mutagenesis, the mutant shows similar activity as the wild-type enzyme; Escherichia coli [Baker 2007]
- M249A site-directed mutagenesis, the enzyme shows increased activity compared to the wild-type enzyme; Escherichia coli [Baker 2007]
- M3A (mutation in residue conserved among 32 sequenced prokaryotic rhomboids. No significant change in activity is observed); Escherichia coli [Lazareno-Saez 2013]
- N154A (complete loss of activity); Escherichia coli [Gaffney 2019]
- N154A site-directed mutagenesis, almost inactive mutant; Escherichia coli [Baker 2007]
- N154A/H254A (mutation induces larger destabilization); Escherichia coli [Gaffney 2019]
- N154A/S201A (mutation induces larger destabilization); Escherichia coli [Gaffney 2019]
- N251A site-directed mutagenesis, inactive mutant; Escherichia coli [Baker 2007]
- N33P (mutation promotes domain-swapped dimer formation, due to probably a lower entropic barrier of proteinprotein association); Escherichia coli [Lazareno-Saez 2013]
- Q14A (mutation in residue conserved among 32 sequenced prokaryotic rhomboids. No significant change in activity is observed); Escherichia coli [Lazareno-Saez 2013]
- Q189A (no catalytic activity, thermostability of mutant is indistinguishable from wild-type); Escherichia coli [Zhou 2012]
- Q189T (no catalytic activity, thermostability of mutant is indistinguishable from wild-type); Escherichia coli [Zhou 2012]
- Q30A (mutation in residue conserved among 32 sequenced prokaryotic rhomboids. No significant change in activity is observed); Escherichia coli [Lazareno-Saez 2013]
- R111A (processing of RHBDL2 is totally abolished); Homo sapiens [Lei 2009]
- R11A (mutation in residue conserved among 32 sequenced prokaryotic rhomboids. No significant change in activity is observed); Escherichia coli [Lazareno-Saez 2013]
- R137A site-directed mutagenesis, inactive mutant; Escherichia coli [Baker 2007]
- R49A (mutation in residue conserved among 32 sequenced prokaryotic rhomboids. No significant change in activity is observed); Escherichia coli [Lazareno-Saez 2013]
- R76E (mutant shows rhomboid activity but does not undergo proteolytic modification (beta-cleavage)); Mus musculus [Hill 2010]
- S144A (inactive); Homo sapiens [Recinto 2018]
- S150A (active site mutant. In contrast to the wild-type, only a band of 33000 Da is seen on SDS-PAGE); Providencia stuartii, Vibrio cholerae [Wolf 2015a]
- S150A (inactive); Providencia stuartii, Escherichia coli, Haemophilus influenzae [Pierrat 2011, Arutyunova 2014]
- S150A (site-directed mutagenesis, catalytic residue mutation, inactive mutant); Providencia stuartii [Stevenson 2007]
- S185T (mutant retains proteolyitc activity); Escherichia coli [Zhou 2012]
- S185V (transition temperature similar to wild-type, no catalytic activity); Escherichia coli [Zhou 2012]
- S201A (complete loss of activity); Escherichia coli [Gaffney 2019]
- S201A (inactive); Escherichia coli [Pierrat 2011]
- S201A site-directed mutagenesis, inactive mutant; Escherichia coli [Baker 2007]
- S201A/H254A (double mutation on the catalytic dyad, yields a smaller decrease in the stability than individual single mutations); Escherichia coli [Gaffney 2019]
- S201X (using mutagenesis it is shown that Ser201 is catalytically essential); Plasmodium falciparum, Toxoplasma gondii, Escherichia coli [Ha 2009]
- S256A (mutation of the catalytic residue leads to a complete loss activity); Saccharomyces cerevisiae [Hill 2010]
- S65D (proteolytic modification (beta-cleavage) is blocked by phosphorylation of residues located in close proximity to the cleavage site. Phosphomimetic substitutions of these amino acids impair the processing without affecting Parl rhomboid activity); Mus musculus [Hill 2010]
- S68A (mutation in residue conserved among 32 sequenced prokaryotic rhomboids. No significant change in activity is observed); Escherichia coli [Lazareno-Saez 2013]
- S70D (proteolytic modification (beta-cleavage) is blocked by phosphorylation of residues located in close proximity to the cleavage site. Phosphomimetic substitutions of these amino acids impair the processing without affecting Parl rhomboid activity); Mus musculus [Hill 2010]
- S77E (mutant shows rhomboid activity but does not undergo proteolytic modification (beta-cleavage)); Mus musculus [Hill 2010]
- T22A (mutation in residue conserved among 32 sequenced prokaryotic rhomboids. No significant change in activity is observed); Escherichia coli [Lazareno-Saez 2013]
- T69D (proteolytic modification (beta-cleavage) is blocked by phosphorylation of residues located in close proximity to the cleavage site. Phosphomimetic substitutions of these amino acids impair the processing without affecting Parl rhomboid activity); Mus musculus [Hill 2010]
- W110A (when cells are transfected with W110A, RHBDL2 is processed); Homo sapiens [Lei 2009]
- W136A site-directed mutagenesis, the mutant shows reduced activity compared to the wild-type enzyme; Escherichia coli [Baker 2007]
- W157A/F232A site-directed mutagenesis, the enzyme shows 6fold increased activity compared to the wild-type enzyme; Escherichia coli [Baker 2007]
- W157C/F232C site-directed mutagenesis, the enzyme shows reduced activity compared to the wild-type enzyme; Escherichia coli [Baker 2007]
- W38A (mutation in residue conserved among 32 sequenced prokaryotic rhomboids. No significant change in activity is observed); Escherichia coli [Lazareno-Saez 2013]
- W72A the mutant is not expressed and activity cannot be assessed; Haemophilus influenzae [Brooks 2011]
- W72A/F76A/F144A the three alanine substitutions result in a 2.5fold increase in activity compared to wild type enzyme; Haemophilus influenzae [Brooks 2011]
- W72V/F76V/F144V the three valine substitutions result in a 2fold increase in activity compared to wild type enzyme; Haemophilus influenzae [Brooks 2011]
- Y138D site-directed mutagenesis, inactive mutant; Escherichia coli [Baker 2007]
- Y138F site-directed mutagenesis, the mutant shows reduced activity compared to the wild-type enzyme; Escherichia coli [Baker 2007]
- Y138S site-directed mutagenesis, the mutant shows reduced activity compared to the wild-type enzyme; Escherichia coli [Baker 2007]
- Y138S/F139S site-directed mutagenesis, the mutant shows reduced activity compared to the wild-type enzyme; Escherichia coli [Baker 2007]
- Y138S/F139S/L143S (mutation of the L1 loop leads to a significant reduced activity. The triple-Ser mutation in the L1 loop affects the orientation of the protein within the lipid bilayer and the location of the catalytic Ser); Escherichia coli [Bondar 2009]
- Y138S/F139S/L143S site-directed mutagenesis, the mutant shows reduced activity compared to the wild-type enzyme; Escherichia coli [Baker 2007]
- Y138Y site-directed mutagenesis, the mutant shows reduced activity compared to the wild-type enzyme; Escherichia coli [Baker 2007]
- Y160C/L229C site-directed mutagenesis, the enzyme shows highly reduced activity compared to the wild-type enzyme; Escherichia coli [Baker 2007]
- Y205A site-directed mutagenesis, inactive mutant; Escherichia coli [Baker 2007]

References:
[Maegawa 2005] Maegawa, S.; Ito, K.; Akiyama, Y. Proteolytic action of GlpG, a rhomboid protease in the Escherichia coli cytoplasmic membrane (2005), Biochemistry, 44, 13543-13552.
[Urban 2001] Urban, S.; Lee, J.R.; Freeman, M. Drosophila rhomboid-1 defines a family of putative intramembrane serine proteases (2001), Cell, 107, 173-182.
[Walder 2005] Walder, K.; Kerr-Bayles, L.; Civitarese, A.; Jowett, J.; Curran, J.; Elliott, K.; Trevaskis, J.; Bishara, N.; Zimmet, P.; Mandarino, L.; Ravussin, E.; Blangero, J.; Kissebah, A.; Collier, G.R. The mitochondrial rhomboid protease PSARL is a new candidate gene for type 2 diabetes (2005), Diabetologia, 48, 459-468.
[Herlan 2003] Herlan, M.; Vogel, F.; Bornhovd, C.; Neupert, W.; Reichert, A.S. Processing of Mgm1 by the rhomboid-type protease Pcp1 is required for maintenance of mitochondrial morphology and of mitochondrial DNA (2003), J. Biol. Chem., 278, 27781-27788.
[McQuibban 2003] McQuibban, G.A.; Saurya, S.; Freeman, M. Mitochondrial membrane remodelling regulated by a conserved rhomboid protease (2003), Nature, 423, 537-541.
[Brossier 2005] Brossier, F.; Jewett Travis, J.; Sibley, L.D.; Urban, S. A spatially localized rhomboid protease cleaves cell surface adhesins essential for invasion by Toxoplasma (2005), Proc. Natl. Acad. Sci. USA, 102, 4146-4151.
[Michaelis 2005] Michaelis, G.; Esser, K.; Tursun, B.; Stohn, J.P.; Hanson, S.; Pratje, E. Mitochondrial signal peptidases of yeast: the rhomboid peptidase Pcp1 and its substrate cytochrome c peroxidase (2005), Gene, 354, 58-63.
[Tsruya 2007] Tsruya, R.; Wojtalla, A.; Carmon, S.; Yogev, S.; Reich, A.; Bibi, E.; Merdes, G.; Schejter, E.; Shilo, B.Z. Rhomboid cleaves Star to regulate the levels of secreted Spitz (2007), EMBO J., 26, 1211-1220.
[Brossier 2008] Brossier, F.; Starnes, G.L.; Beatty, W.L.; Sibley, L.D. Microneme rhomboid protease TgROM1 is required for efficient intracellular growth of Toxoplasma gondii (2008), Eukaryot. Cell, 7, 664-674.
[Urban 2006] Urban, S. Rhomboid proteins: conserved membrane proteases with divergent biological functions (2006), Genes Dev., 20, 3054-3068.
[Lemberg 2007a] Lemberg, M.K.; Freeman, M. Functional and evolutionary implications of enhanced genomic analysis of rhomboid intramembrane proteases (2007), Genome Res., 17, 1634-1646.
[Del Rio 2007] Del Rio, A.; Dutta, K.; Chavez, J.; Ubarretxena-Belandia, I.; Ghose, R. Solution structure and dynamics of the N-terminal cytosolic domain of rhomboid intramembrane protease from Pseudomonas aeruginosa: insights into a functional role in intramembrane proteolysis (2007), J. Mol. Biol., 365, 109-122.
[Lemberg 2007b] Lemberg, M.K.; Freeman, M. Cutting proteins within lipid bilayers: rhomboid structure and mechanism (2007), Mol. Cell, 28, 930-940.
[Maegawa 2007] Maegawa, S.; Koide, K.; Ito, K.; Akiyama, Y. The intramembrane active site of GlpG, an E. coli rhomboid protease, is accessible to water and hydrolyses an extramembrane peptide bond of substrates (2007), Mol. Microbiol., 64, 435-447.
[Wu 2006] Wu, Z.; Yan, N.; Feng, L.; Oberstein, A.; Yan, H.; Baker, R.P.; Gu, L.; Jeffrey, P.D.; Urban, S.; Shi, Y. Structural analysis of a rhomboid family intramembrane protease reveals a gating mechanism for substrate entry (2006), Nat. Struct. Mol. Biol., 13, 1084-1091.
[Wang 2006] Wang, Y.; Zhang, Y.; Ha, Y. Crystal structure of a rhomboid family intramembrane protease (2006), Nature, 444, 179-180.
[Karakasis 2007] Karakasis, K.; Taylor, D.; Ko, K. Uncovering a link between a plastid translocon component and rhomboid proteases using yeast mitochondria-based assays (2007), Plant Cell Physiol., 48, 655-661.
[Baker 2006] Baker, R.P.; Wijetilaka, R.; Urban, S. Two Plasmodium rhomboid proteases preferentially cleave different adhesins implicated in all invasive stages of malaria (2006), PLoS Pathog., 2, 922-932.
[Stevenson 2007] Stevenson, L.G.; Strisovsky, K.; Clemmer, K.M.; Bhatt, S.; Freeman, M.; Rather, P.N. Rhomboid protease AarA mediates quorum-sensing in Providencia stuartii by activating TatA of the twin-arginine translocase (2007), Proc. Natl. Acad. Sci. USA, 104, 1003-1008.
[Singh 2007] Singh, S.; Plassmeyer, M.; Gaur, D.; Miller, L.H. Mononeme: a new secretory organelle in Plasmodium falciparum merozoites identified by localization of rhomboid-1 protease (2007), Proc. Natl. Acad. Sci. USA, 104, 20043-20048.
[Wang 2007] Wang, Y.; Ha, Y. Open-cap conformation of intramembrane protease GlpG (2007), Proc. Natl. Acad. Sci. USA, 104, 2098-2102.
[Ben-Shem 2007] Ben-Shem, A.; Fass, D.; Bibi, E. Structural basis for intramembrane proteolysis by rhomboid serine proteases (2007), Proc. Natl. Acad. Sci. USA, 104, 462-466.
[Baker 2007] Baker, R.P.; Young, K.; Feng, L.; Shi, Y.; Urban, S. Enzymatic analysis of a rhomboid intramembrane protease implicates transmembrane helix 5 as the lateral substrate gate (2007), Proc. Natl. Acad. Sci. USA, 104, 8257-8262.
[Baxt 2008] Baxt, L.A.; Baker, R.P.; Singh, U.; Urban, S. An Entamoeba histolytica rhomboid protease with atypical specificity cleaves a surface lectin involved in phagocytosis and immune evasion (2008), Genes Dev., 22, 1636-1646.
[Bondar 2009] Bondar, A.N.; del Val, C.; White, S.H. Rhomboid protease dynamics and lipid interactions (2009), Structure, 17, 395-405.
[Sheiner 2008] Sheiner, L.; Dowse, T.J.; Soldati-Favre, D. Identification of trafficking determinants for polytopic rhomboid proteases in Toxoplasma gondii (2008), Traffic, 9, 665-677.
[Hatunic 2009] Hatunic, M.; Stapleton, M.; Hand, E.; DeLong, C.; Crowley, V.E.; Nolan, J.J. The Leu262Val polymorphism of presenilin associated rhomboid like protein (PARL) is associated with earlier onset of type 2 diabetes and increased urinary microalbumin creatinine ratio in an Irish case-control population (2009), Diabetes Res. Clin. Pract., 83, 316-319.
[Lei 2009] Lei, X.; Li, Y.M. The processing of human rhomboid intramembrane serine protease RHBDL2 is required for its proteolytic activity (2009), J. Mol. Biol., 394, 815-825.
[Yu 2010] Yu, L.; Lee, T.; Lin, N.; Wolf, M.J. Affecting Rhomboid-3 function causes a dilated heart in adult Drosophila (2010), PLoS Genet., 6, e1000969.
[Srinivasan 2009] Srinivasan, P.; Coppens, I.; Jacobs-Lorena, M. Distinct roles of Plasmodium Rhomboid 1 in parasite development and malaria pathogenesis (2009), PLoS Pathog., 5, e1000262.
[Ha 2009] Ha, Y. Structure and mechanism of intramembrane protease (2009), Semin. Cell Dev. Biol., 20, 240-250.
[Hill 2010] Hill, R.B.; Pellegrini, L. The PARL family of mitochondrial rhomboid proteases (2010), Semin. Cell Dev. Biol., 21, 582-592.
[Pierrat 2011] Pierrat, O.A.; Strisovsky, K.; Christova, Y.; Large, J.; Ansell, K.; Bouloc, N.; Smiljanic, E.; Freeman, M. Monocyclic beta-lactams are selective, mechanism-based inhibitors of rhomboid intramembrane proteases (2011), ACS Chem. Biol., 6, 325-335.
[Vinothkumar 2010] Vinothkumar, K.R.; Strisovsky, K.; Andreeva, A.; Christova, Y.; Verhelst, S.; Freeman, M. The structural basis for catalysis and substrate specificity of a rhomboid protease (2010), EMBO J., 29, 3797-3809.
[Adrain 2011] Adrain, C.; Strisovsky, K.; Zettl, M.; Hu, L.; Lemberg, M.K.; Freeman, M. Mammalian EGF receptor activation by the rhomboid protease RHBDL2 (2011), EMBO Rep., 12, 421-427.
[Cheng 2011] Cheng, T.L.; Wu, Y.T.; Lin, H.Y.; Hsu, F.C.; Liu, S.K.; Chang, B.I.; Chen, W.S.; Lai, C.H.; Shi, G.Y.; Wu, H.L. Functions of rhomboid family protease RHBDL2 and thrombomodulin in wound healing (2011), J. Invest. Dermatol., 131, 2486-2494.
[Brooks 2011] Brooks, C.L.; Lazareno-Saez, C.; Lamoureux, J.S.; Mak, M.W.; Lemieux, M.J. Insights into substrate gating in H. influenzae rhomboid (2011), J. Mol. Biol., 407, 687-697.
[Greenblatt 2011] Greenblatt, E.J.; Olzmann, J.A.; Kopito, R.R. Derlin-1 is a rhomboid pseudoprotease required for the dislocation of mutant alpha-1 antitrypsin from the endoplasmic reticulum (2011), Nat. Struct. Mol. Biol., 18, 1147-1152.
[Knopf 2012] Knopf, R.R.; Adam, Z. Rhomboid proteases in plants - still in square one? (2012), Physiol. Plant., 145, 41-51.
[Arutyunova 2014] Arutyunova, E.; Panwar, P.; Skiba, P.M.; Gale, N.; Mak, M.W.; Lemieux, M.J. Allosteric regulation of rhomboid intramembrane proteolysis (2014), EMBO J., 33, 1869-1881.
[Sekine 2012] Sekine, S.; Kanamaru, Y.; Koike, M.; Nishihara, A.; Okada, M.; Kinoshita, H.; Kamiyama, M.; Maruyama, J.; Uchiyama, Y.; Ishihara, N.; Takeda, K.; Ichijo, H. Rhomboid protease PARL mediates the mitochondrial membrane potential loss-induced cleavage of PGAM5 (2012), J. Biol. Chem., 287, 34635-34645.
[Thompson 2012] Thompson, E.P.; Smith, S.G.; Glover, B.J. An Arabidopsis rhomboid protease has roles in the chloroplast and in flower development (2012), J. Exp. Bot., 63, 3559-3570.
[Lazareno-Saez 2013] Lazareno-Saez, C.; Arutyunova, E.; Coquelle, N.; Lemieux, M.J. Domain swapping in the cytoplasmic domain of the Escherichia coli rhomboid protease (2013), J. Mol. Biol., 425, 1127-1142.
[Fleig 2012] Fleig, L.; Bergbold, N.; Sahasrabudhe, P.; Geiger, B.; Kaltak, L.; Lemberg, M.K. Ubiquitin-dependent intramembrane rhomboid protease promotes ERAD of membrane proteins (2012), Mol. Cell, 47, 558-569.
[Ejigiri 2012] Ejigiri, I.; Ragheb, D.R.; Pino, P.; Coppi, A.; Bennett, B.L.; Soldati-Favre, D.; Sinnis, P. Shedding of TRAP by a rhomboid protease from the malaria sporozoite surface is essential for gliding motility and sporozoite infectivity (2012), PLoS Pathog., 8, e1002725.
[Zhou 2012] Zhou, Y.; Moin, S.M.; Urban, S.; Zhang, Y. An internal water-retention site in the rhomboid intramembrane protease GlpG ensures catalytic efficiency (2012), Structure, 20, 1255-1263.
[Wolf 2015a] Wolf, E.V.; Zeissler, A.; Verhelst, S.H. Inhibitor fingerprinting of rhomboid proteases by activity-based protein profiling reveals inhibitor selectivity and rhomboid autoprocessing (2015), ACS Chem. Biol., 10, 2325-2333 .
[Recinto 2018] Recinto, S.J.; Paschkowsky, S.; Munter, L.M. An alternative processing pathway of APP reveals two distinct cleavage modes for rhomboid protease RHBDL4 (2018), Biol. Chem., 399, 1399-1408 .
[Gaffney 2019] Gaffney, K.A.; Hong, H. The rhomboid protease GlpG has weak interaction energies in its active site hydrogen bond network (2019), J. Gen. Physiol., 151, 282-291 .
[BRENDA reference 755544] BRENDA reference 755544